MNXR164773: very-long-chain ceramide synthase

Reaction: a sphingoid base (MNXM1364423) + a very-long-chain fatty acyl-CoA (MNXM728070) = CoA (MNXM727276) + a very-long-chain ceramide (MNXM744070)
Not balanced or not checked.
Compounds:
- a sphingoid base (MNXM1364423; metacycM:Sphingoids), C3H9NO2*, charge 1, SMILES [*][C@@H](O)[C@@H]([NH3+])CO
- a very-long-chain fatty acyl-CoA (MNXM728070; metacycM:VERY-LONG-CHAIN-FATTY-ACYL-COA), C44H75N7O17P3S*, charge -4, SMILES [*]CCCCCCCCCCCCCCCCCCCCCCC(=O)SCCNC(=O)CCNC(=O)[C@H](O)C(C)(C)COP(=O)([O-])OP(=O)([O-])OC[C@H]1O[C@@H](N2C=NC3=C2N=CN=C3N)[C@H](O)[C@@H]1OP(=O)([O-])[O-]
- CoA (MNXM727276; chebi:57287), C21H32N7O16P3S, charge -4, SMILES CC(C)(COP(=O)([O-])OP(=O)([O-])OC[C@H]1O[C@@H](N2C=NC3=C2N=CN=C3N)[C@H](O)[C@@H]1OP(=O)([O-])[O-])[C@@H](O)C(=O)NCCC(=O)NCCS
- a very-long-chain ceramide (MNXM744070; metacycM:VLC-Ceramides), C26H51NO3*2, charge 0, SMILES [*]CCCCCCCCCCCCCCCCCCCCCCC(=O)N[C@@H](CO)[C@@H]([*])O
EC numbers: 2.3.1.297 (very-long-chain ceramide synthase)

The same reaction in each source database:
- MetaCyc RXN-20364: a very-long-chain fatty acyl-CoA + a sphingoid base => a very-long-chain ceramide + coenzyme A + H+
